Organism: Klebsiella aerogenes (Enterobacter aerogenes)

Member: Probable L,D-transpeptidase ErfK/SrfK, gene erfK, UniProt Q08599, EC 2.-.-.-
  Location: Periplasm

Pathway: peptidoglycan biosynthesis (cell wall biogenesis) in Klebsiella aerogenes (Enterobacter aerogenes).
